Ligand: Thr10contulakin-G
Type: peptide

Targets:
1. NTS1 receptor [Ntsr1] (agonist, full agonist; pIC50 7.1; rat; PMID 10318778)
2. NTS1 receptor [NTSR1] (agonist, full agonist; pIC50 7.6; human; PMID 10318778)
3. NTS2 receptor [Ntsr2] (agonist, full agonist; pIC50 6.8; rat; PMID 10318778)